SRC (Homo sapiens): relations recorded in Comparative Toxicogenomics Database
Pathway Commons computed the links between genes from records about chemicals. Many just mean that two genes share a chemical or a treatment in the cited papers.

SRC catalyses a step that precedes the step catalysed by AGT [PMID 17666345, 18296501]; CES1 [PMID 8049197, 11015575, 12773168, 30996006]; CYP11A1 [PMID 10888668, 11226075, 16054388, 16199348, 19900470, 30996006]; CYP27A1 [PMID 8078928, 8443234, 8496670, 9215552, 9660774, 11408283 and 8 more]; CYP3A4 [PMID 30996006]; CYP46A1 [PMID 14640697, 19286353, 30996006]; CYP7A1 [PMID 1175606, 7925343, 11013305, 12700418, 15696852, 30996006]; FGFR4 [PMID 15750181, 30996006]; IFNG [PMID 18296501, 28242320, 34352350]; INS [PMID 18296501, 20960276, 26364587]; LCAT [PMID 4847537, 30996006]; MPO [PMID 18296501, 34085520]; NOS3 [PMID 18296501, 20562903]; TMEM97 [PMID 18070364, 30996006]; TNF [PMID 18296501, 32613688].
SRC changes the state of AKT1 [PMID 1374684, 1381348, 1652056, 2466336, 2833705, 7543144 and 192 more]; BID [PMID 15126337, 18296501]; CASP3 [PMID 10222263, 15126337, 18296501, 28275691, 30996006, 35385781]; CASP7 [PMID 10222263, 18296501]; CCL5 [PMID 13678430, 18296501]; CLEC4E [PMID 26296894, 30996006]; CTNNB1 [PMID 9628900, 10593980, 11279024, 11836526, 12571228, 12740122 and 27 more]; CXCL10 [PMID 13678430, 18296501]; CYCS [PMID 10222263, 10356289, 10358093, 18296501]; EGFR [PMID 1314835, 1537335, 1688559, 2022651, 2022652, 2543678 and 261 more]; GUCY1A1 [PMID 18296501]; GUCY1B1 [PMID 16079134, 18296501, 18485089]; HPRT1 [PMID 18296501, 22303861, 28454271]; IDO1 [PMID 16834326, 18296501]; IFNG [PMID 13678430, 18296501]; IL10 [PMID 13678430, 18296501]; IL5 [PMID 13678430, 18296501]; MAPK1 [PMID 3287375, 9228083, 12068308, 15035987, 15630448, 16364920 and 30 more]; MAPK3 [PMID 3287375, 9228083, 12068308, 15035987, 15630448, 16364920 and 30 more]; MT1A [PMID 10548558, 18296501]; NCOR1 [PMID 22227104]; NCOR2 [PMID 22227104]; NR1I3 [PMID 16051528, 30996006]; PARP1 [PMID 10811113, 15126337, 16024610, 18296501, 34762994]; PPARA [PMID 11779144, 30996006].
SRC changes the state of PTK2 [PMID 7529876, 7597091, 8051157, 8824286, 9388267, 9706149 and 352 more]; RAF1 [PMID 7542586, 7692235, 8876196, 9020159, 9234708, 9689060 and 65 more]; RB1 [PMID 16862215]; RXRA [PMID 11779144, 30996006]; SREBF1 [PMID 27324795, 30996006]; SREBF2 [PMID 27324795, 30996006]; STAT3 [PMID 8626374, 9153303, 9154828, 9305919, 9344858, 9355737 and 423 more]; THRB [PMID 22227104, 25275301, 27254276]; TK1 [PMID 18296501, 22303861, 28454271]; TNF [PMID 13678430, 18296501]; VDR [PMID 16051528, 30996006].
SRC controls consumption of ethanol [PMID 18296501].
SRC controls expression of CXCL8 [PMID 16611624]; CYP3A4 [PMID 25069801]; G6PC1; MMP9 [PMID 27087131]; PTEN [PMID 19815066]; PTGS2 [PMID 17093206]; SLC2A2.
SRC controls production of nitric oxide [PMID 18296501].
SRC has its expression controlled by NOG [PMID 27188386]; TGFB1 [PMID 30165855].
SRC has its state changed by ABCG2 [PMID 31468104, 37660740]; ADIPOQ [PMID 19081562, 31468104]; AKR1C3 [PMID 15466214, 19010312, 20036328, 31468104]; ALAD [PMID 19608869, 25963508]; ALOX5 [PMID 12223454, 12629151]; ARRB1 [PMID 16862215, 30322873]; BMP15 [PMID 22366471, 31468104]; BMP2 [PMID 23313114, 31468104]; CGA [PMID 19501113, 20378682, 22451503, 31468104]; CGB3 [PMID 8263139, 15466214, 18191855, 19368227, 20130263, 22429990 and 3 more]; CGB5 [PMID 8263139, 15466214, 18191855, 19368227, 20130263, 22429990 and 3 more]; CGB8 [PMID 8263139, 15466214, 18191855, 19368227, 20130263, 22429990 and 3 more]; COMT [PMID 15288375, 31468104]; CYP19A1 [PMID 9435150, 16024248, 16030167, 16054388, 16569475, 21259292 and 4 more]; CYP1A1 [PMID 19666078, 31374317, 31468104, 38230788]; CYP1A2 [PMID 19666078, 38230788]; CYP1B1 [PMID 19666078, 38230788]; CYP2C19 [PMID 9714305, 31468104]; CYP2D6 [PMID 21402134, 23290930]; CYP2E1 [PMID 15051535, 23290930]; CYP3A4 [PMID 21402134, 23290930]; CYP3A5 [PMID 21402134, 23290930]; EGF [PMID 7513258, 10397732, 10675331, 11136732, 11257116, 11532961 and 15 more]; EGFR [PMID 7513258, 10397732, 10675331, 11136732, 11257116, 11532961 and 16 more]; ESR1 [PMID 11029009, 11689445, 12431978, 16061840, 17405905, 18296501 and 5 more].
SRC has its state changed by ESRRA [PMID 20351196, 31468104]; FGF8 [PMID 31468104]; FGF9 [PMID 22798350, 31468104]; FOLR1 [PMID 26056802]; FSHB [PMID 8263139, 15466214, 17028438, 18535249, 19081562, 19501113 and 13 more]; GCLC [PMID 31468104]; GDF9 [PMID 22366471, 31468104]; GPER1 [PMID 31468104, 32325111]; HFE [PMID 19608869, 25963508]; HSD17B1 [PMID 16054388, 18855374, 31468104]; HSD17B12 [PMID 16166196, 17280614, 17641292, 31468104]; HSD17B2 [PMID 16054388, 31468104]; HSD17B4 [PMID 16054388, 31468104]; HSD17B7 [PMID 16054388, 31468104]; IGF1 [PMID 17656051, 19081562, 21239528, 21315524, 22798350, 23152920 and 2 more]; IGF2 [PMID 24055520, 31468104]; IL1B; ITGB1 [PMID 10228160, 11238661, 16227616, 17363377, 21071450, 32818624]; LHB [PMID 8263139, 15466214, 19394185, 23433069, 31468104]; MIR33B [PMID 25725129]; MPO [PMID 1666626, 23290930]; MT1A [PMID 22995156, 31468104]; MT2A [PMID 20303360, 21328412, 31468104]; NAMPT [PMID 23315983, 31468104]; PRL [PMID 2943108, 12650681, 15466214, 31468104].
SRC has its state changed by SLC11A2 [PMID 12388109, 22562489, 28904291, 31468104]; SLC39A14 [PMID 28904291, 31468104]; SLC39A8 [PMID 22345571, 26102734, 31468104, 34822840]; SLC47A1 [PMID 27871888, 31468104]; SLC47A2 [PMID 27871888, 31468104]; SULT1E1 [PMID 31468104]; TGFB1 [PMID 18635743, 31468104]; TNF [PMID 16030167, 22345571, 31468104]; TRPM7 [PMID 31468104, 32080757]; TRPV5 [PMID 23968883, 31468104]; TRPV6 [PMID 21146870, 23968883, 31468104]; VDR [PMID 19608869, 25963508]; VEGFA [PMID 7513258, 10397732, 10675331, 11136732, 11257116, 11532961 and 16 more].
SRC is affected by (-)-trans-epsilon-viniferin [PMID 34144024]; 17beta-estradiol [PMID 15615701, 18296501, 18544561, 20206645, 30165855, 31468104 and 1 more]; 17beta-hydroxy-5alpha-androstan-3-one [PMID 7513258, 10397732, 10675331, 11136732, 11257116, 11532961 and 14 more]; 2,2',4,4',5,5'-hexachlorobiphenyl [PMID 19632255]; 2,2-bis(4-chlorophenyl)ethanol; 2,3,7,8-tetrachlorodibenzodioxine [PMID 14708085, 16906519, 17223712, 18606429, 19782052, 20106945 and 7 more]; 2,4,6-tribromophenol [PMID 31675489]; 2,4-dibromophenyl 2,4,6-tribromophenyl ether [PMID 31675489]; 2-(2-amino-3-methoxyphenyl)chromen-4-one [PMID 32044604]; 2-methylcholine [PMID 21179406]; 2-palmitoylglycerol [PMID 37199045]; 3,3',5,5'-tetrabromobisphenol A [PMID 31675489]; 5-chloro-7-iodoquinolin-8-ol [PMID 18346929]; 5-fluorouracil [PMID 18794807]; AH23848 [PMID 19407222]; Aflatoxin B2 alpha [PMID 30157460]; Arsenic [PMID 23100159, 25304211, 36861143]; Arsenic Trioxide [PMID 18588940, 20458559, 21777978, 27794399]; Auriculasin [PMID 30236598]; BKM120 [PMID 24576621]; Butylbenzyl phthalate [PMID 22552774]; CGP 52608 [PMID 28238834]; CH-223191 [PMID 29704546]; Copper [PMID 16600465, 18346929]; Cyclosporin H [PMID 34144024].
SRC is affected by Dasatinib [PMID 17020995, 19398150, 20629079, 20664932, 20682659, 21106725 and 7 more]; FR900359 [PMID 37730182]; FREE Fe [PMID 23100159]; Geraniin [PMID 31184425]; Goe 6976 [PMID 19281832]; Honokiol [PMID 25980585]; Iron [PMID 23100159]; LY294002 [PMID 29894800]; Lasiocarpine [PMID 32234424]; Manganese [PMID 16600465]; Morroniside [PMID 26836014]; N(alpha)-methyl-L-tryptophan [PMID 31054353]; N,N,N',N'-tetrakis(2-pyridylmethyl)ethylenediamine [PMID 12972402]; N-Nitrosopyrrolidine [PMID 32234424, 35690182]; N-acetyl-L-cysteine [PMID 21777978, 29894800, 31433961]; N-benzyloxycarbonyl-L-leucyl-L-leucyl-L-leucinal [PMID 24224465, 27794399]; N-formyl-L-methionyl-L-leucyl-L-phenylalanine [PMID 25980585, 34144024]; Nicotine [PMID 14569062, 16862215]; O-methyleugenol [PMID 32234424, 35690182]; Ophiopogonin D [PMID 32818624]; PD173074 [PMID 27794399]; PP2 [PMID 14569062, 15213856, 15574683, 15735682, 17093206, 17186241 and 23 more]; Resveratrol [PMID 15615701, 16546976, 17513867, 18296501, 22634503, 26138072 and 1 more]; S-(1,2-dichlorovinyl)-L-cysteine [PMID 35811015]; SU6656 [PMID 23376140, 23527294].
SRC is affected by Salvianolic acid A [PMID 29385302]; Tubeimoside II [PMID 33412154]; U-73122 [PMID 19281832]; U0126 [PMID 19403854]; Zinc deficiency [PMID 12915106, 12972402, 15980035, 16410015, 18356318]; acrolein [PMID 32699268, 32845096]; aflatoxin B1 [PMID 22100608, 32234424, 35690182]; allyl isothiocyanate [PMID 25069801]; alpha-pinene [PMID 32699268]; aristolochic acid A [PMID 33212167]; baicalein [PMID 38230788]; benzamide [PMID 15186837]; benzamidine [PMID 15186837]; benzo[a]pyrene [PMID 27901495, 29545172, 30157460, 31255691, 32234424, 33393179 and 1 more]; benzo[a]pyrene diol epoxide I [PMID 28529061]; benzo[e]pyrene [PMID 30157460]; beta-hexachlorocyclohexane [PMID 20206645]; bifenthrin; bis(2-ethylhexyl) phthalate [PMID 30565266, 31163220]; bisphenol A [PMID 18544561, 21786754, 26363213, 30615907, 30903817, 32325111 and 2 more]; bosutinib [PMID 16489032]; cadmium atom [PMID 31468104]; cadmium dichloride [PMID 19233221, 28527916]; caffeine [PMID 35688186]; capillarisin [PMID 24333736].
SRC is affected by capsaicin [PMID 17505005]; carbamazepine [PMID 24752500]; chlorpyrifos [PMID 32156659]; chromium molecular entity [PMID 19406221]; chromium(6+) [PMID 19403854]; cisplatin [PMID 27392435]; cobalt dichloride [PMID 15735682]; copper(II) sulfate [PMID 19549813]; crocidolite asbestos [PMID 23634900]; curcumin [PMID 16959222, 33617879]; cyhalothrin; decabromodiphenyl ether [PMID 23038006, 31675489]; deguelin [PMID 19139008]; dehydroepiandrosterone [PMID 16407456, 25969534]; dibenzo[a,l]pyrene [PMID 31255691]; dibutyl phthalate [PMID 22552774]; diclofenac [PMID 24752500]; dimethylarsinic acid [PMID 23192986]; dioscin [PMID 25111127]; dioxygen [PMID 17671207, 34717917]; dorsomorphin [PMID 27188386]; emodin [PMID 23848338]; endosulfan [PMID 32044604]; eriocitrin [PMID 34724282]; erlotinib hydrochloride [PMID 23894143].
SRC is affected by everolimus [PMID 28258630]; filipin III [PMID 19632255]; flavonol [PMID 27600294]; folic acid [PMID 23178654, 26056802]; fulvestrant [PMID 22552774]; gallic acid [PMID 27087131]; garcinol [PMID 16052481]; geldanamycin [PMID 17223712]; glycidyl methacrylate [PMID 36641056]; hexachlorobenzene [PMID 19879930, 21205633, 23462309, 28215542, 35181438]; hydrogen peroxide [PMID 12902192, 21179406]; hydroquinone [PMID 23290930]; ivermectin [PMID 32959892]; lapatinib [PMID 26643609, 32890875]; lead diacetate [PMID 19133285, 26926986]; leukotriene D4 [PMID 12223454]; lipopolysaccharide [PMID 25890327, 35811015, 35953652]; mercury dichloride [PMID 37172713]; methapyrilene [PMID 30157460]; methotrexate [PMID 17400583, 21678067]; methylarsonic acid [PMID 23192986]; methylarsonous acid [PMID 18588940]; nickel atom [PMID 19403854]; niclosamide [PMID 26643609]; ochratoxin A [PMID 25002221].
SRC is affected by okadaic acid [PMID 26836014]; oridonin [PMID 31594861]; oxaliplatin [PMID 18790786]; ozone [PMID 25303742, 32699268, 32845096]; p-cresol sulfate [PMID 31873818]; pelabresib [PMID 32927276]; perfluorooctanoic acid [PMID 26879310]; phenylarsine oxide [PMID 9546377]; phorbol 13-acetate 12-myristate [PMID 26513295, 28527916, 34144024]; pinocembrin [PMID 33393179]; pinosylvin [PMID 23333577]; platycodin D [PMID 25250884]; poly(ethylene) [PMID 15585240]; ponatinib [PMID 19878872, 21561767]; potassium iodide [PMID 18588940]; propofol [PMID 35953652]; quercetin [PMID 24275163]; quercitrin [PMID 25193878]; reactive oxygen species [PMID 21420390]; ritonavir [PMID 21270666]; rucaparib [PMID 32927276]; saracatinib; sevoflurane [PMID 35953652]; silicon dioxide [PMID 19778233, 29894800]; sodium arsenite [PMID 11723127, 22634503, 23192986, 32197950, 32890875].
SRC is affected by sorafenib [PMID 20881478]; sulindac [PMID 18644992]; temozolomide [PMID 31758290]; thymoquinone [PMID 31433961, 34605108]; toluene 2,4-diisocyanate [PMID 30261222]; tributylstannane [PMID 28011154]; tyrphostin AG 1478 [PMID 14569062, 25856345]; valproic acid [PMID 26272509, 27188386, 28001369, 29154799]; volatile organic compound [PMID 32699268]; vorinostat [PMID 26238599]; wortmannin [PMID 25856345]; zinc protoporphyrin [PMID 19608869]; zinc sulfate [PMID 16410015].
SRC is in a complex with AR; ARRB1; CAV1; CDC37; CDKN1B; EGFR [PMID 27495374]; ESR1 [PMID 15020686]; HSP90AA1; IL1R1; NCF1; NFE2L2; NR1I3; PDGFRB; PELP1; PTGER2; PTGER4; RORA; STAT3; TNFRSF1A.